Pathway: Adipogenesis (part 1 of 2)
Organism: Homo sapiens
SIGNOR pathway: SIGNOR-ACView

The transition from precursor stem cells into mature adipocytes is a very complex and highly controlled process. Several molecules, pathways and signals are required to accomplish this orchestrated programme. Multiple signals can influence whether stem cells form adipocytes, including extracellular factors such as the bone morphogenetic proteins (BMP 2/4/7), insulin (INS) and hormones (Glucocorticoids). All these factors activate the Peroxisome proliferator-activated receptor gamma (PPARG), that promotes the maturation of adipocytes.

Causal relations, from stimulus to outcome:
- TGFB1 (Transforming growth factor beta-1 proprotein) up-regulates the activity of TGFB1 by binding.
  Evidence (PMID 16885528; Homo sapiens): The active form of TGF-beta is a dimer stabilized by hydrophobic interactions and usually further strengthened by an intersubunit disulfide bridge.
- TGFB1 up-regulates TGFBR1 by binding.
  Evidence (PMID 26194464; Homo sapiens): TGF-b ligands bind to TGF-b type II receptor (TbRII), which transphosphorylates and activates TGF-b type I receptor (TbRI).
- TGFB1 up-regulates the activity of TGFBR1 by binding.
  Evidence (PMID 22326956; Homo sapiens): TGF-beta signaling mediates a wide range of biological activities in development and disease. TGF-beta ligands signal through heterodimeric type I and type II receptors (TGF-beta receptor type I [TbetaRI, also known as ALK5 and TGFBR1] and TbetaRII) that are members of the serine/threonine kinase family.
  Evidence (PMID 22703233; Homo sapiens): TGFbeta signals are transmitted via a cell surface receptor complex consisting of the TGFbeta type I receptor (TbetaRI) and TGFbeta type II receptor (TbetaRII). To initiate signal transduction, TGFbeta binds to TbetaRII, which in turn recruits TbetaRI, leading to the formation of a tetrameric receptor complex.
  Evidence (PMID 22326956; Homo sapiens): In Tgfbr2fl/fl control MEPM cells, radioactive TGF-β2 ligands (12.5 kDa) bind to TβRI (53 kDa), TβRII (70 kDa), and TβRIII (100–200 kDa, highly glycosylated molecule) and form the ligand-receptor complexes of TβRI::TGF-β2 (65.5 kDa), TβRII::TGF-β2 (82.5 kDa), and TβRIII::TGF-β2 (112.5–212.5 kDa)
- TGFB1 down-regulates CDK2 (indirect); target in CyclinE/CDK2.
  Evidence (PMID 10611320; Homo sapiens): Tgf-beta treatment resulted in the specific inactivation of cyclin cdk2 complexes caused by absence of the activating thr(160) phosphorylation on cdk2.
- INS (Insulin) down-regulates the activity of IRS1 (indirect).
  Evidence (PMID 15069075; Rattus norvegicus): The mechanism by which the phosphorylation of ser307 or ser318 inhibits irs-1 tyrosine phosphorylation is not known. Prolonged insulin-stimulation inhibits irs-1 binding to the phosphorylated npey motif in the juxta-membrane region of the irbeta -subunit.
- INS up-regulates CEBPA (indirect).
  Evidence (PMID 11279134; Homo sapiens): The differentiation of 3t3-l1 preadipocytes is regulated in part by a cascade of transcriptional events involving activation of the ccaat/enhancer-binding proteins (c/ebps) and peroxisome proliferator-activated receptor gamma (ppargamma) by dexamethasone (dex), 3-isobutyl-1-methylxanthine (mix), and insulin
- INS increases the expression of PPARG by transcriptional regulation (indirect).
  Evidence (PMID 11279134; Mus musculus, 3T3-L1 cell): The differentiation of 3t3-l1 preadipocytes is regulated in part by a cascade of transcriptional events involving activation of the ccaat/enhancer-binding proteins (c/ebps) and peroxisome proliferator-activated receptor gamma (ppargamma) by dexamethasone (dex), 3-isobutyl-1-methylxanthine (mix), and insulin
- INS up-regulates the activity of INSR by binding.
  Evidence (PMID 16956584; Cricetulus griseus): Insulin binds to the alpha subunit of the insulin receptor (IR) on the cell surface.
  Evidence (PMID 2550426; Homo sapiens): Our previous studies indicated that amino acid residues 240-250 in the cysteine-rich region of the human insulin receptor alpha-subunit constitute a site in which insulin binds.
- INS up-regulates CEBPB (indirect).
  Evidence (PMID 11279134; Mus musculus, 3T3-L1 cell): The differentiation of 3t3-l1 preadipocytes is regulated in part by a cascade of transcriptional events involving activation of the ccaat/enhancer-binding proteins (c/ebps) and peroxisome proliferator-activated receptor gamma (ppargamma) by dexamethasone (dex), 3-isobutyl-1-methylxanthine (mix), and insulin
- INS up-regulates AKT1 (indirect).
  Evidence (PMID 12530968; Mus musculus): The forkhead transcription factor foxo1 is regulated by insulin via akt-dependent phosphorylation and nuclear exclusion.
- INS down-regulates the activity of FOXO1 (indirect).
  Evidence (PMID 10358076; Homo sapiens): Insulin disrupts irs-dependent transactivation by fkhr, and phosphorylation of ser-256 by pkb is necessary and sufficient to mediate this effect.
- INS destabilizes IRS1 (indirect).
  Evidence (PMID 17360977; Homo sapiens): Research has focused on insulin receptor substrate (IRS)-1 as a locus for insulin resistance. Tyrosine phosphorylation of IRS-1 initiates insulin signaling, whereas serine/threonine phosphorylation alters the ability of IRS-1 to transduce the insulin signal. Insulin increased the phosphorylation of Ser312, Ser616, Ser636, Ser892, Ser1101, and Ser1223
- INS down-regulates GATA2 (indirect).
  Evidence (PMID 15837948; Homo sapiens, monocyte): We show that insulin induces gata2 phosphorylation on serine 401 in a pi-3k/akt-dependent manner. Insulin-dependent phosphorylation of serine 401 impairs gata2 translocation to the nucleus and its dna binding activity
- INS down-regulates GSK3B (indirect).
  Evidence (PMID 8250835; Homo sapiens, muscle, skeletal muscle): The results suggest that ser-9 phosphorylation underlies the reported gsk3 beta inhibition by insulin and that gsk3 may represent a point of convergence of two major growth-factor-stimulated protein kinase cascades.
- INSR (Insulin receptor) up-regulates the activity of IRS1 by phosphorylation at Tyr612 (TLHTDDGyMPMSPGV), Tyr632 (GRKGSGDyMPMSPKS), Tyr989 (VPSSRGDyMTMQMSC), Tyr896 (EPKSPGEyVNIEFGS), Tyr941 (EETGTEEyMKMDLGP), Tyr465 (GEEELSNyICMGGKG), Tyr1229 (SSEDLSAyASISFQK).
  Evidence (PMID 7651388; Cricetulus griseus, CHO cell): Therefore, during insulin stimulation irs-1 undergoes tyrosine phosphorylation, and a portion of tyrosine phosphorylated irs-1 associated with the insulin receptor. The insulin receptor substrate-1 (irs-1) is rapidly phosphorylated on several tyrosine residues by the activated insulin receptor. Insulin signals are mediated through tyrosine phosphorylation of specific proteins such as insulin receptor substrate 1 (irs-1) and shc by the activated insulin receptor (ir).
  Evidence (PMID 11416002; Rattus norvegicus): All known IRS proteins contain multiple YXXM motifs that upon phosphorylation by activated insulin re- ceptors Tyr(612) and Tyr(632) in human insulin receptor substrate-1 are important for full activation of insulin-stimulated phosphatidylinositol 3-kinase activity and translocation of GLUT4 in adipose cells
  Evidence (PMID 7651388; Rattus norvegicus, adipocyte): All known IRS proteins contain multiple YXXM motifs that upon phosphorylation by activated insulin receptors A previous study using phosphopeptides suggested that tyrosine-phosphorylated YXXM motifs at positions 608 and 939 in rat IRS-1 bind with high affinity to SH2 domains of p85, and motifs at positions 460 and 987 bind with lower affinity (10).
  Evidence (PMID 12220227; Homo sapiens): Here we show that stimulation by insulin of freshly isolated primary adipocytes resulted in the expected rapid tyrosine phosphorylation of the insulin receptor, IRS-1 and IRS-3. Inhibition of PI 3-kinase enhanced the insulin-stimulated phosphorylation of IRS-1 on (i) Tyr(612) and Tyr(941) (p85 binding sites), concomitant with an increased association of the p85 subunit of PI 3-kinase; (ii) Tyr(896) (a Grb2 binding site); and (iii) Tyr(1229) (an SHP-2 binding site), although little or no binding of SHP-2 to IRS-1 was detectable under any conditions.
- INSR up-regulates the activity of INSR by phosphorylation at Tyr1190 (DIYETDYyRKGGKGL), Tyr1361 (SYEEHIPyTHMNGGK), Tyr1185 (FGMTRDIyETDYYRK), Tyr1189 (RDIYETDyYRKGGKG), Tyr992 (DGPLGPLyASSNPEY), Tyr1355 (SLGFKRSyEEHIPYT), Tyr999 (YASSNPEyLSASDVF), Tyr1011 (DVFPCSVyVPDEWEV).
  Evidence (PMID 2449432; in vitro): We identified the major autophosphorylation sites in the insulin receptor and correlated their phosphorylation with the phosphotransferase activity of the receptor on synthetic peptides. We conclude that 1) autophosphorylation of the insulin receptor begins by phosphorylation of Tyr-1146 and either Tyr-1150 or Tyr-1151;
  Evidence (PMID 3166375; in vitro): This approach revealed that insulin stimulates autophosphorylation of the insulin-receptor beta-subunit in vitro on at least seven tyrosine residues distributed among three distinct domainsAt least two further tyrosine residues appeared to be phosphorylated after those in domains 2 and 3. These residues probably residue within a domain lying in close proximity to the inner face of the plasma membrane containing tyrosines 953, 960 and 972
- CEBPB (CCAAT/enhancer-binding protein beta) up-regulates the quantity of PPARG by transcriptional regulation.
  Evidence (PMID 16431920; Mus musculus): These data suggest that c/CEBP beta activates a single unified pathway of adipogenesis involving its stimulation of PPARgamma expression, which then activates C/EBP alpha expression by dislodging HDAC1 from the promoter for degradation in the proteasome
  Evidence (PMID 7557387; Mus musculus): Induction of C/EBP beta DNA-binding activity in NIH-3T3 beta 2 cells exposed to dexamethasone in the presence of insulin and fetal bovine serum activates the expression of an adipocyte-specific nuclear hormone receptor, PPAR gamma, that stimulates the conversion of these fibroblasts into committed preadipocytes
- CEBPB up-regulates Adipogenesis (phenotype) (indirect).
  Evidence (PMID 11884404): Overexpression and ribozyme-mediated targeting of transcriptional coactivators CREB-binding protein and p300 revealed their indispensable roles in adipocyte differentiation through the regulation of peroxisome proliferator-activated receptor gamma.
  Evidence (PMID 25451943; Mus musculus, 3T3-L1 cell): Adipogenesis is controlled by a transcriptional cascade composed of a large number of transcriptional factors, among which CCAAT/enhancer-binding protein (C/EBP) β plays an essential role.
- CEBPB increases the expression of KLF5 by transcriptional regulation (indirect).
  Evidence (PMID 16054042; Mus musculus): Klf5 expression is induced by c/ebpbeta and delta. KLF5, in turn, acts in concert with c/ebpbeta/delta to activate the ppargamma2 promoter.
- GATA2 (Endothelial transcription factor GATA-2) down-regulates the activity of PPARG.
  Evidence (PMID 20510530; Homo sapiens): GATA2 interacts directly with PPARG and C/EBP a , which may deplete PPARG involved in the promotion of adipogenesis
- GATA2 increases the expression of GATA2 by transcriptional regulation (indirect).
  Evidence (PMID 27545880; Homo sapiens): GATA-2 phosphorylation facilitates GATA-2 chromatin occupancy at GATA-2 target genes. GATA-2 stimulates GATA2 transcription through positive autoregulation
- GATA2 down-regulates the quantity of PPARG by transcriptional regulation.
  Evidence (PMID 19772889; Homo sapiens): These findings indicate that fatty marrow replacement in AA patients can be explained by downregulation of GATA-2 and overexpression of PPARgamma in MSCs. Decreased expression of GATA-2 might be responsible for the pathogenesis and development of the clinical features of the disease.
- GATA2 down-regulates Adipogenesis (phenotype) (indirect).
  Evidence (PMID 11021798; Mus musculus): Constitutive gata-2 and gata-3 expression suppressed adipocyte differentiation and trapped cells at the preadipocyte stage.
- CDK2 (Cyclin-dependent kinase 2) up-regulates CEBPB by phosphorylation at Thr235 (SSSSPPGtPSPADAK); acting in CyclinA2/CDK2.
  Evidence (PMID 22369944; Homo sapiens): Mass spectrometric analysis revealed that cdk2/cyclina phosphorylates c/ebpbeta on thr(188) and is required for phosphorylation (on ser(184) or thr(179)) of c/ebpbeta by gsk3beta and maintenance of dna binding activity.
  Evidence (PMID 17601773; Homo sapiens): Mass spectrometric analysis revealed that cdk2/cyclina phosphorylates c/ebpbeta on thr(188) and is required for phosphorylation (on ser(184) or thr(179)) of c/ebpbeta by gsk3beta and maintenance of dna binding activity.
- CDK2 up-regulates CDK2 by phosphorylation at Thr160 (GVPVRTYtHEVVTLW).
  Evidence (PMID 17361108; Homo sapiens): Our results demonstrate that cdk2 is capable of autophosphorylation at thr160.
- CDK2 down-regulates FOXO1 by phosphorylation at Ser249 (EGGKSGKsPRRRAAS).
  Evidence (PMID 17038621; Homo sapiens): Cdk2 specifically phosphorylated foxo1 at serine-249 (ser249) in vitro and in vivo. Phosphorylation of ser249 resulted in cytoplasmic localization and inhibition of foxo1.
- CDK2 down-regulates the activity of SMAD3 by phosphorylation at Thr179 (PQSNIPEtPPPGYLS), Ser213 (NLSPNPMsPAHNNLD), Thr8 (MSSILPFtPPIVKRL).
  Evidence (PMID 19114991; Homo sapiens): In the nucleus cdk2/4-mediated phosphorylation of smad3 occurs mostly at thr8, thr179, and ser213. Cdk-dependent phosphorylation of smad3 inhibits its transcriptional activity
  Evidence (PMID 15241418; Homo sapiens): We have mapped CDK4 and CDK2 phosphorylation sites to Thr 8, Thr 178 and Ser 212 in Smad3. Mutation of the CDK phosphorylation sites increases Smad3 transcriptional activity
  Evidence (PMID 15241418; Homo sapiens): We have mapped cdk4 and cdk2 phosphorylation sites to thr 8, thr 178 and ser 212 in smad3. taken together, these findings indicate that cdk phosphorylation of smad3 inhibits its transcriptional activity and antiproliferative function
  Evidence (PMID 15241418; Homo sapiens): We have mapped CDK4 and CDK2 phosphorylation sites to Thr 8, Thr 178 and Ser 212 in Smad3. Mutation of the CDK phosphorylation sites increases Smad3 transcriptional activity,
- CDK2 acts, with unknown effect, on SMAD3 by phosphorylation at Ser204 (NHSMDAGsPNLSPNP), Ser208 (DAGSPNLsPNPMSPA).
  Evidence (PMID 15241418; in vitro): Thus, we have shown that Smad3 is phosphorylated by CDK4 and CDK2. Mutation of its CDK phosphorylation sites increases its transcriptional activity and antiproliferative function.   Thr 8 and the four sites in the linker (Thr 178, Ser 203, Ser 207 and Ser 212). Each of the five sites was phosphorylated by both CDK4 and CDK2 in vitro, and only Thr 8, Thr 178 and Ser 212 were phosphorylated by CDK4 and CDK2 in vivo phosphorylated by both CDK4 and CDK2 in vitro, and only Thr 8, Thr 178 and Ser 212 were phosphorylated by CDK4 and CDK2 in vivo.
  Evidence (PMID 15241418; in vitro): Thus, we have shown that Smad3 is phosphorylated by CDK4 and CDK2. Mutation of its CDK phosphorylation sites increases its transcriptional activity and antiproliferative function. We propose that under physiological conditions, phosphorylation of Smad3 by CDK inhibits its transcriptional activity, contributing to a decreased level of p15 and an increased level of c-Myc, thus facilitating cell cycle progression from G1 to S phase.
- CDK2 down-regulates SMAD3 by phosphorylation at Thr8 (MSSILPFtPPIVKRL), Ser213 (NLSPNPMsPAHNNLD).
  Evidence (PMID 15241418; Homo sapiens): We have mapped cdk4 and cdk2 phosphorylation sites to thr 8, thr 178 and ser 212 in smad3. taken together, these findings indicate that cdk phosphorylation of smad3 inhibits its transcriptional activity and antiproliferative function
  Evidence (PMID 19114991; Homo sapiens): In the nucleus cdk2/4-mediated phosphorylation of smad3 occurs mostly at thr8, thr179, and ser213. Cdk-dependent phosphorylation of smad3 inhibits its transcriptional activity
- CDK2 up-regulates the activity of NR3C1 by phosphorylation at Ser203 (DLEFSSGsPGKETNE), Ser211 (PGKETNEsPWRSDLL).
  Evidence (PMID 9199329; in vitro): Cyclin-dependent kinase (CDK) and mitogen-activated protein kinase (MAPK) phosphorylate the rat glucocorticoid receptor in vitro at distinct sites that together correspond to the major phosphorylated receptor residues observed in vivo; MAPK phosphorylates receptor residues threonine 171 and serine 246, whereas multiple CDK complexes modify serines 224 and 232. MAPKs and CDKs exert opposite effects on receptor transcriptional enhancement. From our results, we speculate that activators of the MAPK pathway, such as growth factors, insulin, and certain oncoproteins, or inhibitors of CDK function, such as tumor growth factor beta (TGF_), p21, and p27, might attenuate receptor-induced transcrip- tional responses. In contrast, negative regulators of MAPK, such as pKA, as well as activators of CDK, such as the cyclins or CAKs, should potentiate receptor action.
- AKT1 (RAC-alpha serine/threonine-protein kinase) up-regulates the activity of AKT1 by phosphorylation at Ser246 (LSRERVFsEDRARFY), Thr72 (TERPRPNtFIIRCLQ).
  Evidence (PMID 16549426; in vitro): Autophosphorylation of Akt on Thr-72 and Ser-246 appeared to require prior phosphorylation of Akt on Thr-308 and Ser-473. Compared with wild-type Akt, Akt/T72A/S246A mutant exhibited markedly reduced basal Akt kinase activity and response to cellular stimulation by insulin-like growth factor-1, and also conferred less cellular resistance to doxorubicin-induced apoptosis.
- AKT1 down-regulates the activity of GSK3B by phosphorylation at Ser9 (SGRPRTTsFAESCKP).
  Evidence (PMID 23552696; Homo sapiens): Active AKT, a common mediator of cell survival signals induced by radiation through multiple intracellular signaling pathways,11, 12 suppresses apoptosis. AKT positively regulates cyclin D1 expression through inactivation of glycogen synthase kinase 3beta (GSK3B). The AKT-mediated phosphorylation of glycogen synthase kinase 3b on serine9 decreases its kinase activity for Thr286 of cyclin D1, which inhibits the nuclear export and the cytoplasmic proteasomal degradation of cyclin D1
  Evidence (PMID 9373175; Homo sapiens, HEK-293 cell): Evidence that the inhibition of glycogen synthase kinase-3beta by IGF-1 is mediated by PDK1/PKB-induced phosphorylation of Ser-9
- AKT1 up-regulates CDK2 by phosphorylation at Thr39 (LKKIRLDtETEGVPS).
  Evidence (PMID 18354084; Homo sapiens): Akt phosphorylates cdk2 at threonine 39 residue both in vitro and in vivo. Although cdk2 threonine 39 phosphorylation mediated by akt enhances cyclin-a binding, it is dispensable for its basal binding and the kinase activity.
- AKT1 down-regulates FOXO1 by relocalization.
  Evidence (PMID 18423396; Mus musculus, MEF cell): Akt1/PKBalpha was found to be the major regulator of phosphorylation and nuclear export of FoxO1, whose presence in the nucleus strongly attenuates adipocyte differentiation.
- AKT1 down-regulates the activity of FOXO1 by phosphorylation at Ser256 (SPRRRAAsMDNNSKF), Thr24 (LPRPRSCtWPLPRPE).
  Evidence (PMID 18423396; Mus musculus, MEF cell): Akt1/PKBalpha was found to be the major regulator of phosphorylation and nuclear export ofFoxO1, whose presence in the nucleus strongly attenuates adipocyte differentiation.
  Evidence (PMID 10377430; in vitro, CV-1 cell): Here we show that the activation of phosphatidylinositol 3 (PI3) kinase by extracellular growth factors induces phosphorylation, nuclear export, and transcriptional inactivation of FKHR1, a member of the FKHR subclass of the forkhead family of transcription factors. Protein kinase B (PKB)/Akt, a key mediator of PI3 kinase signal transduction, phosphorylated recombinant FKHR1 in vitro at threonine-24 and serine-253. Mutants FKHR1(T24A), FKHR1(S253A), and FKHR1(T24A/S253A) were resistant to both PKB/Akt-mediated phosphorylation and PI3 kinase-stimulated nuclear export.
- AKT1 destabilizes FOXO1 by phosphorylation.
  Evidence (PMID 21440011; Homo sapiens): Phosphorylation of FoxOs by Akt inhibits transcriptional functions of FoxOs and contributes to cell survival, growth and proliferation.The PI3K/Akt signaling regulates cell proliferation and survival in part by phosphorylating FoxOs to promote their interaction with 14-3-3 protein that results in nuclear exclusion and eventual ubiquitin proteasome pathway (UPP)-dependent degradation of FoxOs
- AKT1 down-regulates GATA2 by phosphorylation at Ser401 (QTRNRKMsNKSKKSK).
  Evidence (PMID 15837948; Homo sapiens, monocyte; PI-3K/Akt-dependent manner.): We show that insulin induces gata2 phosphorylation on serine 401 in a pi-3k/akt-dependent manner. Insulin-dependent phosphorylation of serine 401 impairs gata2 translocation to the nucleus and its dna binding activity
- AKT1 down-regulates the activity of GSK3B.
  Evidence (PMID 15829723; Homo sapiens, skeletal muscle): GSK-3beta activity can be inhibited by Akt phosphorylation (12), which may provide a mechanism for Akt to promote muscle growth through inhibition of the negative regulator GSK-3beta.
- AKT1 down-regulates FOXO1 by phosphorylation at Ser319 (TFRPRTSsNASTISG).
  Evidence (PMID 11237865; Homo sapiens): The transcription factor, forkhead in rhabdomyosarcoma (FKHR), is phosphorylated at three amino acid residues (Thr-24, Ser-256 and Ser-319) by protein kinase b (PKB)alpha. FKHR (forkhead in rhabdomyosarcoma), AFX (all1 fused gene from chromosome x) and FKHRL1 (FKHR-like 1) are phosphorylated directly by PKB in cells, preventing them from stimulating gene transcription and leading to their exit from the nucleus.
  Evidence (PMID 21798082; Homo sapiens): Akt inactivates protein degradation by phosphorylating and thus repressing the transcription factors of the FoxO family, and stimulates protein synthesis via the mammalian target of rapamycin (mTOR) and glycogen synthase kinase 3b (GSK3B).
- AKT1 up-regulates the activity of CREB1 by phosphorylation at Ser119 (EILSRRPsYRKILND).
  Evidence (PMID 9829964; Homo sapiens, HEK-293 cell): When overexpressed in serum-stimulated cells, Akt/PKB potently induced Ser-133 phosphorylation of CREB and promoted recruitment of CBP. Correspondingly, Akt/PKB stimulated target gene expression via CREB in a phospho(Ser-133)-dependent manner.
- AKT1 down-regulates NR3C1 by phosphorylation at Ser134 (ANLNRSTsVPENPKS).
  Evidence (PMID 24291004; Homo sapiens, acute lymphoblastic leukemia cell): Akt1 impairs glucocorticoid-induced gene expression by direct phosphorylation of nr3c1 at position s134 and blocking glucocorticoid-induced nr3c1 translocation to the nucleus
- AKT1 down-regulates RAF1 by phosphorylation at Ser259 (SQRQRSTsTPNVHMV).
  Evidence (PMID 22798428; Homo sapiens): Akt negatively regulates the raf and gsk-3 kinases and the cell cycle regulatory transcription factor fkhr.
  Evidence (PMID 16854453; Homo sapiens, breast cancer cell, prostate gland cancer cell): Akt and protein kinase a (pka) phosphorylate s259 on raf-1 and inhibit its activity.
  Evidence (PMID 10576741; Homo sapiens, myoblast, muscle, myotube): Akt and protein kinase a (pka) phosphorylate s259 on raf-1 and inhibit its activity.
- AKT1 down-regulates SMAD3 by binding.
  Evidence (PMID 15048128; Homo sapiens): Pkb inhibits smad3 by preventing its phosphorylation, binding to smad4 and nuclear translocation. [...] Regulation of smad3 by pkb occurs through a kinase-activity-independent mechanism, resulting in a decrease in smad3-mediated transcription and protection of cells against tgf-beta-induced apoptosis.
- IRS1 (Insulin receptor substrate 1) up-regulates the activity of PIK3CB by binding.
  Evidence (PMID 14623899; Mus musculus, muscle): As shown previously, IRS-1 was required for insulin-stimulated phosphorylation of Akt in 32D cells, which is consistent with the binding and activation of PI3K by IRS-1 during insulin stimulation
  Evidence (PMID 11416002; Mus musculus, NIH-3T3 cell): To examine contributions of specific YXXM motifs in human insulin receptor substrate-1 (IRS-1) to mediating the metabolic actions of insulin, we studied IRS-1 mutants containing various substitutions of Phe for Tyr. In transfected NIH-3T3(IR) cells, insulin stimulation caused a 5-fold increase in phosphatidylinositol 3-kinase (PI3K) activity coimmunoprecipitated with wild-type IRS-1
- IRS1 up-regulates the activity of GRB2 by binding.
  Evidence (PMID 11259577; Homo sapiens, brown adipose tissue): Association ofinsulinreceptor substrate 1 (irs-1) y895 with grb-2 mediates theinsulinsignaling involved in irs-1-deficient brown adipocyte mitogenesis.
- TGFBR1 (TGF-beta receptor type-1) up-regulates ERK1/2 (protein family) (indirect).
  Evidence (PMID 26194464; Homo sapiens): TbRI phosphorylates not only the C-termini of R-Smads but also activates various protein kinases including mitogen-activated protein kinases (MAPKs): extracellular signal regulated kinase (ERK), c-Jun N-terminal kinase (JNK) and p38 MAPK (p38), which then phosphorylate the variable linker regions of R-Smad
- TGFBR1 up-regulates the activity of SMAD3 by phosphorylation at Ser423 (SPSIRCSsVS), Ser425 (SIRCSSVs).
  Evidence (PMID 19458083; Mus musculus, Mv1Lu cell, C2C12 cell): A major event leading to smad3 activation is the tgf-beta-induced, tbetari-mediated phosphorylation at two c-terminal serine residues, ser-423 and ser-425, which triggers dissociation of smad3 from its receptors to form a complex with smad4 and accumulate in the nucleus
  Evidence (PMID 19458083; Mus musculus, Mv1Lu cell, C2C12 cell): A major event leading to Smad3 activation is the TGF-beta-induced, TbetaRI-mediated phosphorylation at two C-terminal serine residues, Ser-423 and Ser-425, which triggers dissociation of Smad3 from its receptors to form a complex with Smad4 and accumulate in the nucleus
  Evidence (PMID 19701891; Homo sapiens): The binding of TGF‐β1 to its receptor complex activates the intracellular kinase domain of TGF‐βRII, which leads to the phosphorylation and activation of Smad2, Smad3 and Smad4 as well as non‐Smad proteins (Smad‐independent pathway)
- PPARG (Peroxisome proliferator-activated receptor gamma) up-regulates the activity of CEBPA by transcriptional regulation (indirect).
  Evidence (PMID 16431920; Mus musculus, MEF cell, 3T3-L1 cell, 3T3-Swiss albino cell; Dislodging hdac1 from the promoter): These data suggest that c/ebp beta activates a single unified pathway of adipogenesis involving its stimulation of ppargamma expression, which then activates c/ebp alpha expression by dislodging hdac1 from the promoter for degradation in the proteasome
- PPARG up-regulates Adipogenesis (phenotype) (indirect).
  Evidence (PMID 16150867; Mus musculus): Adipocyte differentiation is regulated largely through the actions of the peroxisome proliferator-activated receptor (PPAR) gamma nuclear receptor
- CEBPA (CCAAT/enhancer-binding protein alpha) up-regulates the quantity of CEBPA by transcriptional regulation.
  Evidence (PMID 11283671; Homo sapiens, myeloid leukemia cell): Here, we demonstrate that C/EBPα indeed activates its promoter in transient transfection assays in myeloid cells.
- CEBPA up-regulates Adipogenesis (phenotype) (indirect).
  Evidence (PMID 17139329; Mus musculus): C/EBPα induces many adipocyte genes directly, and in vivo studies indicate an important role for this factor in the development of adipose tissue.
  Evidence (PMID 25451943; Mus musculus, 3T3-L1 cell): Adipogenesis is controlled by a transcriptional cascade composed of a large number of transcriptional factors, among which CCAAT/enhancer-binding protein (C/EBP) ² plays an essential role.
- GSK3B (Glycogen synthase kinase-3 beta) up-regulates the activity of CEBPA by phosphorylation at Thr226 (HLQPGHPtPPPTPVP), Thr230 (GHPTPPPtPVPSPHP).
  Evidence (PMID 10567568; Mus musculus, NIH-3T3 cell): Glycogen synthase kinase 3 (GSK3) phosphorylates T222 and T226, causing a conformational change in C/EBPα. GSK3-mediated phosphorylation does not, in itself, dramatically alter the activity of C/EBPα in our assays. phosphorylation of C/EBPalpha and other substrates by GSK3 may be required for adipogenesis, since treatment of differentiating preadipocytes with lithium inhibits their conversion to adipocytes.
- GSK3B up-regulates the activity of CEBPB by phosphorylation at Thr235 (SSSSPPGtPSPADAK).
  Evidence (PMID 22355693; Mus musculus, 3T3-F442A cell): We found that expression of srebf1a depended on GSK3β activity and that GSK3β activity was necessary for C/EBPβ phosphorylation at Thr188
- GSK3B up-regulates CEBPB by phosphorylation at Ser231 (LSTSSSSsPPGTPSP), Thr226 (GSSGSLStSSSSSPP); target modified by phosphorylation:Ser237.
  Evidence (PMID 22369944; Homo sapiens): However, the acquisition of dna binding and transactivation capacity of c/ebpbeta is delayed until further phosphorylation (on ser(184) or thr(179)) by gsk3beta occurs.
  Evidence (PMID 17601773; Homo sapiens): Mass spectrometric analysis revealed that cdk2/cyclinA phosphorylates C/EBPbeta on Thr(188) and is required for phosphorylation (on Ser(184) or Thr(179)) of C/EBPbeta by GSK3beta and maintenance of DNA binding activity. However, the acquisition of dna binding and transactivation capacity of c/ebpbeta is delayed until further phosphorylation (on ser(184) or thr(179)) by gsk3beta occurs.
- GSK3B destabilizes IRS1 by phosphorylation.
  Evidence (PMID 20466847; Homo sapiens): HG activates GSK3beta, which phosphorylates IRS1 at serine 332, leading to the ubiquitination and proteasome mediated degradation of IRS1.
- GSK3B up-regulates the activity of GSK3B by phosphorylation at Tyr216 (RGEPNVSyICSRYYR).
  Evidence (PMID 14570592; Homo sapiens, HEK-293 cell): However, in the present study, we clearly demonstrate that GSK3_ is capable of catalysing the autophosphorylation of Tyr216 in vitro.
  Evidence (PMID 20331603; Homo sapiens): Phosphorylation of the residue Tyrosine in 216 position results in the constitutive activity of GSK-3beta and believed to be important target for signal transduction.
- GSK3B down-regulates the activity of NR3C1 by phosphorylation at Ser404 (SMRPDVSsPPSSSST).
  Evidence (PMID 18838540; Homo sapiens): We found hormone-dependent GR phosphorylation on serine 404 by GSK-3beta [ ]Cells expressing a GR that is incapable of GSK-3beta phosphorylation had a redirection of the global transcriptional response to hormone, including the activation of additional signaling pathways, in part due to the altered ability of unphosphorylatable GR to recruit transcriptional cofactors CBP/p300 and the p65 (RelA) subunit of NF-kappaB
- GSK3B destabilizes SMAD3 by phosphorylation at Thr66 (NVNTKCItIPRSLDG).
  Evidence (PMID 18172167; Homo sapiens): Mechanistically, axin facilitates gsk3-beta-mediated phosphorylation of smad3 at thr66, which triggers smad3 ubiquitination and degradation.
- GSK3B down-regulates KLF5 by phosphorylation at Ser303 (QATYFPPsPPSSEPG).
  Evidence (PMID 24398687; Homo sapiens): Stability of the klf5 is mediated by proteasomal degradation via phosphorylation by glycogen synthase kinase 3_ (gsk3_) and recognition by f-box and wd repeat domain-containing 7 (fbw7) of a phosphodegron sequence surrounding serine 303 in klf5
- GSK3B destabilizes CEBPD by phosphorylation.
  Evidence (PMID 23575666; Homo sapiens): Phosphorylation of C/EBPdelta by GSK-3beta is required for its degradation by FBXW7alpha.
- GSK3B up-regulates the activity of CREB1 by phosphorylation at Ser129 (QKRREILsRRPSYRK).
  Evidence (PMID 12162494; Rattus norvegicus): GSK-3 can phosphorylate CREB at S129 Transactivation of CREB is significantly reduced (p ≤ 0.05) by 86% for the S129A mutant
- FOXO1 (Forkhead box protein O1) represses the expression of PPARG by transcriptional regulation (indirect).
  Evidence (PMID 16670091; Rattus norvegicus): FOXO1 coexpression dose-dependently repressed transcription from either the PPARgamma 1 or PPARgamma2 promoter reporter by 65%, whereas insulin (100 nm, 20-24 h) either partially or completely reversed this effect.
- FOXO1 down-regulates Adipogenesis (phenotype) (indirect).
  Evidence (PMID 12530968; Mus musculus): The present data provide a direct link between insulin signaling through Irs _ PI 3-kinase _ Akt and adipogenesis through Foxo1 phosphorylation. Inhibition of Foxo1 via phosphorylation appears to be required during the clonal expansion phase, and our data show that unrestrained Foxo1 activity prevents terminal differentiation.
  Evidence (PMID 12530968; Mus musculus): Constitutively active Foxo1 prevents the differentiation of preadipocytes, while dominant-negative Foxo1 restores adipocyte differentiation of fibroblasts from insulin receptor-deficient mice.
  Evidence (PMID 18423396; Mus musculus): Akt1/Pkb-alpha was found to be the major regulator of phosphorylation and nuclear export of Foxo1, whose presence in the nucleus strongly attenuates adipocyte differentiation.
- RAF1 (RAF proto-oncogene serine/threonine-protein kinase) acts, with unknown effect, on RAF1 by phosphorylation at Thr268 (PNVHMVStTLPVDSR).
  Evidence (PMID 8349614; in vitro): Furthermore, we find that Thr268 is the predominant Raf-1 residue phosphorylated in in vitro autokinase assays.
- RAF1 up-regulates the activity of RAF1 by phosphorylation at Ser621 (PKINRSAsEPSLHRA).
  Evidence (PMID 19595761; Chlorocebus aethiops): We show that phosphorylation of s621 turns over rapidly and is enriched in the activated pool of endogenous raf-1. The phosphorylation on this site can be mediated by raf-1 itself but also by other kinase(s)

Genes: AKT1, CDK2, CEBPA, CEBPB, CEBPD, CREB1, FOXO1, GATA2, GRB2, GSK3B, INS, INSR, IRS1, KLF5, KRAS, MAP2K1, MAP2K2, MAPK1, MAPK3, NR3C1, PDPK1, PIK3CB, PPARG, RAF1, RPS6KA5, SMAD3, SOS1, TGFB1, TGFBR1